Pathway54 (SBML model, repository nrigel/pathway_searching)

Organism: Homo sapiens

Compartments: Homo sapiens, Cell, Cytoplasm; Homo sapiens, Cell, Mitochondrion; Homo sapiens, Cell, Cytosol; Homo sapiens

Species
- Adenosine triphosphate [Homo sapiens, Cell, Cytoplasm]: symbol Compound414; initial 1; HMDB HMDB0000538; KEGG C00002; PubChem 5957; CHEBI:15422; cas 56-65-5
- Pyruvic acid [Homo sapiens, Cell, Cytoplasm]: symbol Compound164; initial 1; HMDB HMDB0000243; KEGG C00022; PubChem 1060; CHEBI:32816; cas 127-17-3
- Hydrogen carbonate [Homo sapiens, Cell, Cytoplasm]: symbol Compound463; initial 1; HMDB HMDB0000595; KEGG C00288; PubChem 769; CHEBI:17544; cas 71-52-3
- Adenosine diphosphate [Homo sapiens, Cell, Cytoplasm]: symbol Compound1034; initial 1; HMDB HMDB0001341; KEGG C00008; PubChem 6022; CHEBI:16761; cas 58-64-0
- Phosphate [Homo sapiens, Cell, Cytoplasm]: symbol Compound1104; initial 1; HMDB HMDB0001429; KEGG C00009; PubChem 1061; CHEBI:18367; cas 14265-44-2
- Oxalacetic acid [Homo sapiens, Cell, Cytoplasm]: symbol Compound148; initial 1; HMDB HMDB0000223; KEGG C00036; PubChem 970; CHEBI:30744; cas 328-42-7
- Pyruvate carboxylase, mitochondrial [Homo sapiens, Cell, Cytoplasm]: symbol ProteinComplex5; initial 1; UniProt P11498 PC
- Pyruvate carboxylase, mitochondrial [Homo sapiens, Cell, Cytoplasm]: symbol Protein19; initial 1; UniProt P11498 PC
- Biotin [Homo sapiens, Cell, Cytoplasm]: symbol Compound20; initial 1; HMDB HMDB0000030; KEGG C00120; PubChem 171548; CHEBI:15956; cas 58-85-5
- Manganese [Homo sapiens, Cell, Cytoplasm]: symbol Compound1027; initial 1; HMDB HMDB0001333; KEGG C19610; PubChem 27854; CHEBI:29035; cas 16397-91-4
- L-Lactic acid [Homo sapiens, Cell, Cytoplasm]: symbol Compound122; initial 1; HMDB HMDB0000190; KEGG C00186; PubChem 107689; CHEBI:422; cas 79-33-4
- NAD [Homo sapiens, Cell, Cytoplasm]: symbol Compound721; initial 1; HMDB HMDB0000902; KEGG C00003; PubChem 5893; CHEBI:15846; cas 53-84-9
- NADH [Homo sapiens, Cell, Cytoplasm]: symbol Compound1144; initial 1; HMDB HMDB0001487; KEGG C00004; PubChem 439153; CHEBI:16908; cas 58-68-4
- Hydrogen Ion [Homo sapiens, Cell, Cytoplasm]: symbol Compound40034; initial 1; HMDB HMDB0059597; KEGG C00080; PubChem 1038; CHEBI:15378
- L-lactate dehydrogenase [Homo sapiens, Cell, Cytoplasm]: symbol ProteinComplex210; initial 1; UniProt P00338 LDHA
- L-lactate dehydrogenase A chain [Homo sapiens, Cell, Cytoplasm]: symbol Protein2356; initial 1; UniProt P00338 LDHA
- L-lactate dehydrogenase A-like 6A: symbol Protein836; initial 1; UniProt Q6ZMR3 LDHAL6A
- Phosphoenolpyruvic acid [Homo sapiens, Cell, Cytoplasm]: symbol Compound180; initial 1; HMDB HMDB0000263; KEGG C00074; PubChem 1005; CHEBI:44897; cas 138-08-9
- Pyruvate kinase PKLR [Homo sapiens, Cell, Cytoplasm]: symbol ProteinComplex471; initial 1; UniProt P30613 PKLR
- Pyruvate kinase isozymes R/L [Homo sapiens, Cell, Cytoplasm]: symbol Protein712; initial 1; UniProt P30613 PKLR
- Magnesium [Homo sapiens, Cell, Cytoplasm]: symbol Compound423; initial 1; HMDB HMDB0000547; KEGG C00305; PubChem 888; CHEBI:18420; cas 22537-22-0
- Potassium [Homo sapiens, Cell, Cytoplasm]: symbol Compound457; initial 1; HMDB HMDB0000586; KEGG C00238; PubChem 813; CHEBI:29103; cas 24203-36-9
- Guanosine triphosphate [Homo sapiens, Cell, Cytoplasm]: symbol Compound986; initial 1; HMDB HMDB0001273; KEGG C00044; PubChem 6830; CHEBI:15996; cas 86-01-1
- Guanosine diphosphate [Homo sapiens, Cell, Cytoplasm]: symbol Compound936; initial 1; HMDB HMDB0001201; KEGG C00035; PubChem 8977; CHEBI:17552; cas 146-91-8
- Carbon dioxide [Homo sapiens, Cell, Cytoplasm]: symbol Compound1316; initial 1; HMDB HMDB0001967; KEGG C00011; PubChem 280; CHEBI:16526; cas 124-38-9
- Phosphoenolpyruvate carboxykinase, cytosolic [GTP] [Homo sapiens, Cell, Cytoplasm]: symbol ProteinComplex472; initial 1; UniProt P35558 PCK1
- Phosphoenolpyruvate carboxykinase, cytosolic [GTP] [Homo sapiens, Cell, Cytoplasm]: symbol Protein835; initial 1; UniProt P35558 PCK1
- L-Malic acid [Homo sapiens, Cell, Cytoplasm]: symbol Compound101; initial 1; HMDB HMDB0000156; KEGG C00149; PubChem 222656; CHEBI:30797; cas 97-67-6
- Malate dehydrogenase, cytoplasmic [Homo sapiens, Cell, Cytoplasm]: symbol ProteinComplex473; initial 1; UniProt P40925 MDH1
- Malate dehydrogenase, cytoplasmic [Homo sapiens, Cell, Cytoplasm]: symbol Protein805; initial 1; UniProt P40925 MDH1
- NAD-dependent malic enzyme, mitochondrial [Homo sapiens, Cell, Mitochondrion]: symbol ProteinComplex474; initial 1; UniProt P23368 ME2
- NAD-dependent malic enzyme, mitochondrial [Homo sapiens, Cell, Mitochondrion]: symbol Protein807; initial 1; UniProt P23368 ME2
- D-Lactic acid [Homo sapiens, Cell, Mitochondrion]: symbol Compound1010; initial 1; HMDB HMDB0001311; KEGG C00256; PubChem 61503; CHEBI:42111; cas 10326-41-7
- Ferricytochrome c [Homo sapiens, Cell, Mitochondrion]: symbol ElementCollection17; initial 1; CHEBI:15991
- Ferrocytochrome c [Homo sapiens, Cell, Mitochondrion]: symbol ElementCollection16; initial 1; CHEBI:16928
- Probable D-lactate dehydrogenase, mitochondrial [Homo sapiens, Cell, Mitochondrion]: symbol ProteinComplex326; initial 1; UniProt Q86WU2 LDHD
- Probable D-lactate dehydrogenase, mitochondrial [Homo sapiens, Cell, Mitochondrion]: symbol Protein2358; initial 1; UniProt Q86WU2 LDHD
- FAD [Homo sapiens, Cell, Mitochondrion]: symbol Compound964; initial 1; HMDB HMDB0001248; KEGG C00016; PubChem 643975; CHEBI:16238; cas 146-14-5
- S-Lactoylglutathione [Homo sapiens, Cell, Cytoplasm]: symbol Compound841; initial 1; HMDB HMDB0001066; KEGG C03451; PubChem 440018; CHEBI:15694; cas 25138-66-3
- Water [Homo sapiens, Cell, Cytoplasm]: symbol Compound1420; initial 1; HMDB HMDB0002111; KEGG C00001; PubChem 962; CHEBI:15377; cas 7732-18-5
- Glutathione [Homo sapiens, Cell, Cytoplasm]: symbol Compound80; initial 1; HMDB HMDB0000125; KEGG C00051; PubChem 124886; CHEBI:16856; cas 70-18-8
- Hydroxyacylglutathione hydrolase, mitochondrial [Homo sapiens, Cell, Cytoplasm]: symbol ProteinComplex480; initial 1; UniProt Q16775 HAGH
- Hydroxyacylglutathione hydrolase, mitochondrial [Homo sapiens, Cell, Cytoplasm]: symbol Protein757; initial 1; UniProt Q16775 HAGH
- Zinc (II) ion [Homo sapiens, Cell, Cytoplasm]: symbol Compound1005; initial 1; HMDB HMDB0001303; KEGG C00038; PubChem 32051; CHEBI:29105; cas 23713-49-7
- Pyruvaldehyde [Homo sapiens, Cell, Cytoplasm]: symbol Compound905; initial 1; HMDB HMDB0001167; KEGG C00546; PubChem 880; CHEBI:17158; cas 78-98-8
- Lactoylglutathione lyase [Homo sapiens, Cell, Cytoplasm]: symbol ProteinComplex324; initial 1; UniProt Q04760 GLO1
- Lactoylglutathione lyase [Homo sapiens, Cell, Cytoplasm]: symbol Protein384; initial 1; UniProt Q04760 GLO1
- D-Lactaldehyde [Homo sapiens, Cell, Cytoplasm]: symbol Compound2750; initial 1; HMDB HMDB0006458; KEGG C00937; PubChem 439350; CHEBI:17167; cas 3946-09-6
- Glyoxylate reductase/hydroxypyruvate reductase [Homo sapiens, Cell, Cytoplasm]: symbol ProteinComplex482; initial 1; UniProt Q9UBQ7 GRHPR
- Glyoxylate reductase/hydroxypyruvate reductase [Homo sapiens, Cell, Cytoplasm]: symbol Protein383; initial 1; UniProt Q9UBQ7 GRHPR
- Lactaldehyde [Homo sapiens, Cell, Cytoplasm]: symbol Compound1765; initial 1; HMDB HMDB0003052; KEGG C00424; PubChem 439231; CHEBI:18041; cas 598-35-6
- Hydrogen [Homo sapiens, Cell, Cytoplasm]: symbol Compound1051; initial 1; HMDB HMDB0001362; KEGG C00282; PubChem 58838673; CHEBI:18276; cas 1333-74-0
- Aldose reductase [Homo sapiens, Cell, Cytoplasm]: symbol ProteinComplex275; initial 1; UniProt P15121 AKR1B1
- Aldose reductase [Homo sapiens, Cell, Cytoplasm]: symbol Protein85; initial 1; UniProt P15121 AKR1B1
- Propylene glycol [Homo sapiens, Cell, Cytoplasm]: symbol Compound1252; initial 1; HMDB HMDB0001881; KEGG C00583; PubChem 1030; CHEBI:16997; cas 57-55-6
- NADP [Homo sapiens, Cell, Cytoplasm]: symbol Compound143; initial 1; HMDB HMDB0000217; KEGG C00006; PubChem 5886; CHEBI:18009; cas 53-59-8
- NADPH [Homo sapiens, Cell, Cytoplasm]: symbol Compound146; initial 1; HMDB HMDB0000221; KEGG C00005; PubChem 22833512; CHEBI:16474; cas 53-57-6
- NADP-dependent malic enzyme [Homo sapiens, Cell, Cytoplasm]: symbol ProteinComplex486; initial 1; UniProt P48163 ME1
- NADP-dependent malic enzyme [Homo sapiens, Cell, Cytoplasm]: symbol Protein802; initial 1; UniProt P48163 ME1
- Dihydrolipoamide [Homo sapiens, Cell, Mitochondrion]: symbol Compound782; initial 1; HMDB HMDB0000985; KEGG C00579; PubChem 663; CHEBI:17694; cas 3884-47-7
- Lipoamide [Homo sapiens, Cell, Mitochondrion]: symbol Compound769; initial 1; HMDB HMDB0000962; KEGG C00248; PubChem 863; CHEBI:17460; cas 940-69-2
- Dihydrolipoyl dehydrogenase E3 [Homo sapiens, Cell, Mitochondrion]: symbol ProteinComplex56; initial 1; UniProt P09622 DLD
- Dihydrolipoyl dehydrogenase, mitochondrial [Homo sapiens, Cell, Mitochondrion]: symbol Protein52; initial 1; UniProt P09622 DLD
- S-Acetyldihydrolipoamide-E [Homo sapiens, Cell, Cytoplasm]: symbol Compound2986; initial 1; HMDB HMDB0006878; KEGG C16255; PubChem 24906332; CHEBI:50623
- Coenzyme A [Homo sapiens, Cell, Cytoplasm]: symbol Compound1099; initial 1; HMDB HMDB0001423; KEGG C00010; PubChem 6816; CHEBI:1146900; cas 85-61-0
- Acetyl-CoA [Homo sapiens, Cell, Cytoplasm]: symbol Compound940; initial 1; HMDB HMDB0001206; KEGG C00024; PubChem 444493; CHEBI:15351; cas 72-89-9
- Dihydrolipoyl transacetylase E2 [Homo sapiens, Cell, Cytoplasm]: symbol ProteinComplex55; initial 1; UniProt P10515 DLAT
- Dihydrolipoyllysine-residue acetyltransferase component of pyruvate dehydrogenase complex, mitochondrial [Homo sapiens, Cell, Cytoplasm]: symbol Protein53; initial 1; UniProt P10515 DLAT
- Phosphoric acid [Homo sapiens, Cell, Cytoplasm]: symbol Compound1441; initial 1; HMDB HMDB0002142; KEGG C00009; PubChem 1004; CHEBI:26078; cas 7664-38-2
- Malonyl-CoA [Homo sapiens, Cell, Cytoplasm]: symbol Compound911; initial 1; HMDB HMDB0001175; KEGG C00083; PubChem 10663; CHEBI:15531; cas 524-14-1
- Acetyl-CoA carboxylase 1 [Homo sapiens, Cell, Cytoplasm]: symbol ProteinComplex493; initial 1; UniProt Q13085 ACACA
- Acetyl-CoA carboxylase 1 [Homo sapiens, Cell, Cytoplasm]: symbol Protein45; initial 1; UniProt Q13085 ACACA
- Acetoacetyl-CoA [Homo sapiens, Cell, Mitochondrion]: symbol Compound1142; initial 1; HMDB HMDB0001484; KEGG C00332; PubChem 439214; CHEBI:15345; cas 1420-36-6
- Acetyl-CoA acetyltransferase, mitochondrial [Homo sapiens, Cell, Mitochondrion]: symbol ProteinComplex179; initial 1; UniProt P24752 ACAT1
- Acetyl-CoA acetyltransferase, mitochondrial [Homo sapiens, Cell, Mitochondrion]: symbol Protein36; initial 1; UniProt P24752 ACAT1
- Acetic acid [Homo sapiens, Cell, Cytoplasm]: symbol Compound29; initial 1; HMDB HMDB0000042; KEGG C00033; PubChem 176; CHEBI:15366; cas 64-19-7
- Acyl-coenzyme A thioesterase 12 [Homo sapiens, Cell, Cytoplasm]: symbol ProteinComplex511; initial 1; UniProt Q8WYK0 ACOT12
- Acyl-coenzyme A thioesterase 12 [Homo sapiens, Cell, Cytoplasm]: symbol Protein24; initial 1; UniProt Q8WYK0 ACOT12
- Acetylphosphate [Homo sapiens, Cell, Cytoplasm]: symbol Compound1151; initial 1; HMDB HMDB0001494; KEGG C00227; PubChem 186; CHEBI:15350; cas 590-54-5
- Acylphosphatase-1 [Homo sapiens, Cell, Cytoplasm]: symbol ProteinComplex512; initial 1; UniProt P07311 ACYP1
- Acylphosphatase-1 [Homo sapiens, Cell, Cytoplasm]: symbol Protein524; initial 1; UniProt P07311 ACYP1
- Acetaldehyde [Homo sapiens, Cell, Mitochondrion]: symbol Compound784; initial 1; HMDB HMDB0000990; KEGG C00084; PubChem 177; CHEBI:15343; cas 75-07-0
- Aldehyde dehydrogenase, mitochondrial [Homo sapiens, Cell, Mitochondrion]: symbol ProteinComplex159; initial 1; UniProt P05091 ALDH2
- Aldehyde dehydrogenase, mitochondrial [Homo sapiens, Cell, Mitochondrion]: symbol Protein289; initial 1; UniProt P05091 ALDH2
- Pyrophosphate [Homo sapiens, Cell, Cytoplasm]: symbol Compound170; initial 1; HMDB HMDB0000250; KEGG C00013; PubChem 644102; CHEBI:18361; cas 14000-31-8
- Acetyl adenylate [Homo sapiens, Cell, Cytoplasm]: symbol Compound2987; initial 1; HMDB HMDB0006880; KEGG C05993; PubChem 440867; CHEBI:37666; cas 13015-87-7
- Acetyl-coenzyme A synthetase, cytoplasmic [Homo sapiens, Cell, Cytoplasm]: symbol ProteinComplex227; initial 1; UniProt Q9NR19 ACSS2
- Acetyl-coenzyme A synthetase, cytoplasmic [Homo sapiens, Cell, Cytoplasm]: symbol Protein35; initial 1; UniProt Q9NR19 ACSS2
- Adenosine monophosphate [Homo sapiens, Cell, Cytosol]: symbol Compound32; initial 1; HMDB HMDB0000045; KEGG C00020; PubChem 6083; CHEBI:16027; cas 61-19-8
- Pyruvate dehydrogenase E1 [Homo sapiens, Cell, Mitochondrion]: symbol ProteinComplex54; initial 1; UniProt P08559 PDHA1; UniProt P11177 PDHB
- Pyruvate dehydrogenase E1 component subunit alpha, somatic form, mitochondrial [Homo sapiens, Cell, Mitochondrion]: symbol Protein44; initial 1; UniProt P08559 PDHA1
- Pyruvate dehydrogenase E1 component subunit beta, mitochondrial [Homo sapiens, Cell, Mitochondrion]: symbol Protein12; initial 1; UniProt P11177 PDHB
- Thiamine pyrophosphate [Homo sapiens, Cell, Mitochondrion]: symbol Compound1060; initial 1; HMDB HMDB0001372; KEGG C00068; PubChem 1132; CHEBI:9532; cas 154-87-0

Reactions
1. Adenosine triphosphate + Hydrogen carbonate + Pyruvic acid → Adenosine diphosphate + Oxalacetic acid + Phosphate (biochemical reaction): Adenosine triphosphate [Homo sapiens, Cell, Cytoplasm] + Pyruvic acid [Homo sapiens, Cell, Cytoplasm] + Hydrogen carbonate [Homo sapiens, Cell, Cytoplasm] => Adenosine diphosphate [Homo sapiens, Cell, Cytoplasm] + Phosphate [Homo sapiens, Cell, Cytoplasm] + Oxalacetic acid [Homo sapiens, Cell, Cytoplasm]
   enzymatic catalyst: Pyruvate carboxylase, mitochondrial [Homo sapiens, Cell, Cytoplasm] (ProteinComplex5)
2. L-Lactic acid + NAD ↔ Hydrogen Ion + NADH + Pyruvic acid (biochemical reaction): L-Lactic acid [Homo sapiens, Cell, Cytoplasm] + NAD [Homo sapiens, Cell, Cytoplasm] <=> Pyruvic acid [Homo sapiens, Cell, Cytoplasm] + NADH [Homo sapiens, Cell, Cytoplasm] + Hydrogen Ion [Homo sapiens, Cell, Cytoplasm]
   enzymatic catalyst: L-lactate dehydrogenase [Homo sapiens, Cell, Cytoplasm]
3. Adenosine triphosphate + Pyruvic acid ↔ Adenosine diphosphate + Phosphoenolpyruvic acid (biochemical reaction): Adenosine triphosphate [Homo sapiens, Cell, Cytoplasm] + Pyruvic acid [Homo sapiens, Cell, Cytoplasm] <=> Adenosine diphosphate [Homo sapiens, Cell, Cytoplasm] + Phosphoenolpyruvic acid [Homo sapiens, Cell, Cytoplasm]
   enzymatic catalyst: Pyruvate kinase PKLR [Homo sapiens, Cell, Cytoplasm]
4. Guanosine triphosphate + Oxalacetic acid ↔ Carbon dioxide + Guanosine diphosphate + Phosphoenolpyruvic acid (biochemical reaction): Guanosine triphosphate [Homo sapiens, Cell, Cytoplasm] + Oxalacetic acid [Homo sapiens, Cell, Cytoplasm] <=> Guanosine diphosphate [Homo sapiens, Cell, Cytoplasm] + Phosphoenolpyruvic acid [Homo sapiens, Cell, Cytoplasm] + Carbon dioxide [Homo sapiens, Cell, Cytoplasm]
   enzymatic catalyst: Phosphoenolpyruvate carboxykinase, cytosolic [GTP] [Homo sapiens, Cell, Cytoplasm] (ProteinComplex472)
5. L-Malic acid + NAD ↔ Hydrogen Ion + NADH + Oxalacetic acid (biochemical reaction): L-Malic acid [Homo sapiens, Cell, Cytoplasm] + NAD [Homo sapiens, Cell, Cytoplasm] <=> Oxalacetic acid [Homo sapiens, Cell, Cytoplasm] + NADH [Homo sapiens, Cell, Cytoplasm] + Hydrogen Ion [Homo sapiens, Cell, Cytoplasm]
   enzymatic catalyst: Malate dehydrogenase, cytoplasmic [Homo sapiens, Cell, Cytoplasm] (ProteinComplex473)
6. L-Malic acid + NADP ↔ Carbon dioxide + Hydrogen Ion + NADPH + Pyruvic acid (biochemical reaction): L-Malic acid [Homo sapiens, Cell, Cytoplasm] + NAD [Homo sapiens, Cell, Cytoplasm] <=> Pyruvic acid [Homo sapiens, Cell, Cytoplasm] + Carbon dioxide [Homo sapiens, Cell, Cytoplasm] + NADH [Homo sapiens, Cell, Cytoplasm] + Hydrogen Ion [Homo sapiens, Cell, Cytoplasm]
   enzymatic catalyst: NAD-dependent malic enzyme, mitochondrial [Homo sapiens, Cell, Mitochondrion] (ProteinComplex474)
7. D-Lactic acid + 2 Ferricytochrome c ↔ 2 Ferrocytochrome c + 2 Hydrogen Ion + Pyruvic acid (biochemical reaction): D-Lactic acid [Homo sapiens, Cell, Mitochondrion] + 2 Ferricytochrome c [Homo sapiens, Cell, Mitochondrion] <=> Pyruvic acid [Homo sapiens, Cell, Cytoplasm] + 2 Hydrogen Ion [Homo sapiens, Cell, Cytoplasm] + 2 Ferrocytochrome c [Homo sapiens, Cell, Mitochondrion]
   enzymatic catalyst: Probable D-lactate dehydrogenase, mitochondrial [Homo sapiens, Cell, Mitochondrion] (ProteinComplex326)
8. S-Lactoylglutathione + Water → D-Lactic acid + Glutathione + Hydrogen Ion (biochemical reaction): S-Lactoylglutathione [Homo sapiens, Cell, Cytoplasm] + Water [Homo sapiens, Cell, Cytoplasm] => Glutathione [Homo sapiens, Cell, Cytoplasm] + D-Lactic acid [Homo sapiens, Cell, Mitochondrion]
   enzymatic catalyst: Hydroxyacylglutathione hydrolase, mitochondrial [Homo sapiens, Cell, Cytoplasm] (ProteinComplex480)
9. S-Lactoylglutathione ↔ Glutathione + Pyruvaldehyde (biochemical reaction): S-Lactoylglutathione [Homo sapiens, Cell, Cytoplasm] <=> Glutathione [Homo sapiens, Cell, Cytoplasm] + Pyruvaldehyde [Homo sapiens, Cell, Cytoplasm]
   enzymatic catalyst: Lactoylglutathione lyase [Homo sapiens, Cell, Cytoplasm] (ProteinComplex324)
10. D-Lactaldehyde + NAD ↔ Hydrogen Ion + NADH + Pyruvaldehyde (biochemical reaction): D-Lactaldehyde [Homo sapiens, Cell, Cytoplasm] + NAD [Homo sapiens, Cell, Cytoplasm] <=> Pyruvaldehyde [Homo sapiens, Cell, Cytoplasm] + NADH [Homo sapiens, Cell, Cytoplasm] + Hydrogen Ion [Homo sapiens, Cell, Cytoplasm]
   enzymatic catalyst: Glyoxylate reductase/hydroxypyruvate reductase [Homo sapiens, Cell, Cytoplasm] (ProteinComplex482)
11. NADP + Propylene glycol ← Hydrogen Ion + Lactaldehyde + NADPH (biochemical reaction): Lactaldehyde [Homo sapiens, Cell, Cytoplasm] + NAD [Homo sapiens, Cell, Cytoplasm] => Hydrogen [Homo sapiens, Cell, Cytoplasm] + NADH [Homo sapiens, Cell, Cytoplasm] + Pyruvaldehyde [Homo sapiens, Cell, Cytoplasm]
   enzymatic catalyst: Aldose reductase [Homo sapiens, Cell, Cytoplasm] (ProteinComplex275)
12. NADP + Propylene glycol ← Hydrogen Ion + Lactaldehyde + NADPH (biochemical reaction): Propylene glycol [Homo sapiens, Cell, Cytoplasm] + NADP [Homo sapiens, Cell, Cytoplasm] => Hydrogen Ion [Homo sapiens, Cell, Cytoplasm] + NADPH [Homo sapiens, Cell, Cytoplasm] + Lactaldehyde [Homo sapiens, Cell, Cytoplasm]
   enzymatic catalyst: Aldose reductase [Homo sapiens, Cell, Cytoplasm] (ProteinComplex275)
13. L-Malic acid + NADP ↔ Carbon dioxide + Hydrogen Ion + NADPH + Pyruvic acid (biochemical reaction): L-Malic acid [Homo sapiens, Cell, Cytoplasm] + NADP [Homo sapiens, Cell, Cytoplasm] <=> Pyruvic acid [Homo sapiens, Cell, Cytoplasm] + Carbon dioxide [Homo sapiens, Cell, Cytoplasm] + NADPH [Homo sapiens, Cell, Cytoplasm] + Hydrogen Ion [Homo sapiens, Cell, Cytoplasm]
   enzymatic catalyst: NADP-dependent malic enzyme [Homo sapiens, Cell, Cytoplasm] (ProteinComplex486)
14. Dihydrolipoamide + NAD → Hydrogen Ion + Lipoamide + NADH (biochemical reaction): Dihydrolipoamide [Homo sapiens, Cell, Mitochondrion] + NAD [Homo sapiens, Cell, Cytoplasm] => Lipoamide [Homo sapiens, Cell, Mitochondrion] + NADH [Homo sapiens, Cell, Cytoplasm] + Hydrogen Ion [Homo sapiens, Cell, Cytoplasm]
   enzymatic catalyst: Dihydrolipoyl dehydrogenase E3 [Homo sapiens, Cell, Mitochondrion]
15. Coenzyme A + S-Acetyldihydrolipoamide-E → Acetyl-CoA + Dihydrolipoamide (biochemical reaction): S-Acetyldihydrolipoamide-E [Homo sapiens, Cell, Cytoplasm] + Coenzyme A [Homo sapiens, Cell, Cytoplasm] => Dihydrolipoamide [Homo sapiens, Cell, Mitochondrion] + Acetyl-CoA [Homo sapiens, Cell, Cytoplasm]
   enzymatic catalyst: Dihydrolipoyl transacetylase E2 [Homo sapiens, Cell, Cytoplasm]
16. Acetyl-CoA + Adenosine triphosphate + Hydrogen carbonate → Adenosine diphosphate + Malonyl-CoA + Phosphoric acid (biochemical reaction): Adenosine triphosphate [Homo sapiens, Cell, Cytoplasm] + Hydrogen carbonate [Homo sapiens, Cell, Cytoplasm] + Acetyl-CoA [Homo sapiens, Cell, Cytoplasm] => Phosphoric acid [Homo sapiens, Cell, Cytoplasm] + Adenosine diphosphate [Homo sapiens, Cell, Cytoplasm] + Malonyl-CoA [Homo sapiens, Cell, Cytoplasm]
   enzymatic catalyst: Acetyl-CoA carboxylase 1 [Homo sapiens, Cell, Cytoplasm] (ProteinComplex493)
17. Acetoacetyl-CoA + Coenzyme A → 2 Acetyl-CoA (biochemical reaction): Coenzyme A [Homo sapiens, Cell, Cytoplasm] + Acetoacetyl-CoA [Homo sapiens, Cell, Mitochondrion] => 2 Acetyl-CoA [Homo sapiens, Cell, Cytoplasm]
   enzymatic catalyst: Acetyl-CoA acetyltransferase, mitochondrial [Homo sapiens, Cell, Mitochondrion] (ProteinComplex179)
18. Acetic acid + Coenzyme A ← Acetyl-CoA + Water (biochemical reaction): Coenzyme A [Homo sapiens, Cell, Cytoplasm] + Acetic acid [Homo sapiens, Cell, Cytoplasm] => Water [Homo sapiens, Cell, Cytoplasm] + Acetyl-CoA [Homo sapiens, Cell, Cytoplasm]
   enzymatic catalyst: Acyl-coenzyme A thioesterase 12 [Homo sapiens, Cell, Cytoplasm] (ProteinComplex511)
19. Acetylphosphate + Water → Acetic acid + Phosphoric acid (biochemical reaction): Acetylphosphate [Homo sapiens, Cell, Cytoplasm] + Water [Homo sapiens, Cell, Cytoplasm] => Acetic acid [Homo sapiens, Cell, Cytoplasm] + Phosphoric acid [Homo sapiens, Cell, Cytoplasm]
   enzymatic catalyst: Acylphosphatase-1 [Homo sapiens, Cell, Cytoplasm] (ProteinComplex512)
20. Acetaldehyde + NAD + Water → Acetic acid + Hydrogen Ion + NADH (biochemical reaction): Acetaldehyde [Homo sapiens, Cell, Mitochondrion] + NAD [Homo sapiens, Cell, Cytoplasm] + Water [Homo sapiens, Cell, Cytoplasm] => Acetic acid [Homo sapiens, Cell, Cytoplasm] + NADH [Homo sapiens, Cell, Cytoplasm] + Hydrogen Ion [Homo sapiens, Cell, Cytoplasm]
   enzymatic catalyst: Aldehyde dehydrogenase, mitochondrial [Homo sapiens, Cell, Mitochondrion] (ProteinComplex159)
21. Acetic acid + Adenosine triphosphate ↔ Acetyl adenylate + Pyrophosphate (biochemical reaction): Adenosine triphosphate [Homo sapiens, Cell, Cytoplasm] + Acetic acid [Homo sapiens, Cell, Cytoplasm] <=> Pyrophosphate [Homo sapiens, Cell, Cytoplasm] + Acetyl adenylate [Homo sapiens, Cell, Cytoplasm]
   enzymatic catalyst: Acetyl-coenzyme A synthetase, cytoplasmic [Homo sapiens, Cell, Cytoplasm] (ProteinComplex227)
22. Acetoacetyl-CoA + Adenosine monophosphate + Pyrophosphate → Acetaldehyde + Acetyl adenylate + Adenosine triphosphate (biochemical reaction): Acetoacetyl-CoA [Homo sapiens, Cell, Mitochondrion] + Adenosine monophosphate [Homo sapiens, Cell, Cytosol] + Pyrophosphate [Homo sapiens, Cell, Cytoplasm] => Acetyl adenylate [Homo sapiens, Cell, Cytoplasm] + Acetaldehyde [Homo sapiens, Cell, Mitochondrion] + Adenosine triphosphate [Homo sapiens, Cell, Cytoplasm]
   enzymatic catalyst: Acetyl-coenzyme A synthetase, cytoplasmic [Homo sapiens, Cell, Cytoplasm] (ProteinComplex227)
23. Lipoamide + Pyruvic acid → Carbon dioxide + S-Acetyldihydrolipoamide-E (biochemical reaction): Pyruvic acid [Homo sapiens, Cell, Cytoplasm] + Lipoamide [Homo sapiens, Cell, Mitochondrion] => S-Acetyldihydrolipoamide-E [Homo sapiens, Cell, Cytoplasm] + Carbon dioxide [Homo sapiens, Cell, Cytoplasm]
   enzymatic catalyst: Pyruvate dehydrogenase E1 [Homo sapiens, Cell, Mitochondrion]
24. Nicotinate and Nicotinamide Metabolism: (nothing) => Pyruvic acid [Homo sapiens, Cell, Cytoplasm]
25. Valine, Leucine, and Isoleucine Degradation: Pyruvic acid [Homo sapiens, Cell, Cytoplasm] => (nothing)
26. Citric Acid Cycle: Oxalacetic acid [Homo sapiens, Cell, Cytoplasm] => (nothing)
27. Glycolysis: (nothing) => Phosphoenolpyruvic acid [Homo sapiens, Cell, Cytoplasm]
28. Glycine and Serine Metabolism: Pyruvaldehyde [Homo sapiens, Cell, Cytoplasm] => (nothing)
29. Propanoate Metabolism: Acetyl-CoA [Homo sapiens, Cell, Cytoplasm] => (nothing)
30. Ketone Body Metabolism: Acetoacetyl-CoA [Homo sapiens, Cell, Mitochondrion] => (nothing)